Beta-arrestin-2 (gene ARRB2, UniProt P32121, HMDBP14520); also called Arrestin beta-2, Non-visual arrestin-3

Organism: Homo sapiens
Specific function: Functions in regulating agonist-mediated G-protein coupled receptor (GPCR) signaling by mediating both receptor desensitization and resensitization processes. During homologous desensitization, beta-arrestins bind to the GPRK-phosphorylated receptor and sterically preclude its coupling to the cognate G-protein; the binding appears to require additional receptor determinants exposed only in the active receptor conformation. The beta-arrestins target many receptors for internalization by acting as endocytic adapters (CLASPs, clathrin-associated sorting proteins) and recruiting the GPRCs to the adapter protein 2 complex 2 (AP-2) in clathrin-coated pits (CCPs). However, the extent of beta-arrestin involvement appears to vary significantly depending on the receptor, agonist and cell type. Internalized arrestin-receptor complexes traffic to intracellular endosomes, where they remain uncoupled from G-proteins. Two different modes of arrestin-mediated internalization occur. Class A receptors, like ADRB2, OPRM1, ENDRA, D1AR and ADRA1B dissociate from beta-arrestin at or near the plasma membrane and undergo rapid recycling. Class B receptors, like AVPR2, AGTR1, NTSR1, TRHR and TACR1 internalize as a complex with arrestin and traffic with it to endosomal vesicles, presumably as desensitized receptors, for extended periods of time. Receptor resensitization then requires that receptor-bound arrestin is removed so that the receptor can be dephosphorylated and returned to the plasma membrane. Mediates endocytosis of CCR7 following ligation of CCL19 but not CCL21. Involved in internalization of P2RY1, P2RY4, P2RY6 and P2RY11 and ATP-stimulated internalization of P2RY2. Involved in phosphorylation-dependent internalization of OPRD1 and subsequent recycling or degradation. Involved in ubiquitination of IGF1R. Beta-arrestins function as multivalent adapter proteins that can switch the GPCR from a G-protein signaling mode that transmits short-lived signals from the plasma membrane via small molecule second messengers and ion channels to a beta-arrestin signaling mode that transmits a distinct set of signals that are initiated as the receptor internalizes and transits the intracellular compartment. Acts as signaling scaffold for MAPK pathways such as MAPK1/3 (ERK1/2) and MAPK10 (JNK3). ERK1/2 and JNK3 activated by the beta-arrestin scaffold are largely excluded from the nucleus and confined to cytoplasmic locations such as endocytic vesicles, also called beta-arrestin signalosomes. Acts as signaling scaffold for the AKT1 pathway. GPCRs for which the beta-arrestin-mediated signaling relies on both ARRB1 and ARRB2 (codependent regulation) include ADRB2, F2RL1 and PTH1R. For some GPCRs the beta-arrestin-mediated signaling relies on either ARRB1 or ARRB2 and is inhibited by the other respective beta-arrestin form (reciprocal regulation). Increases ERK1/2 signaling in AGTR1- and AVPR2-mediated activation (reciprocal regulation). Involved in CCR7-mediated ERK1/2 signaling involving ligand CCL19. Is involved in type-1A angiotensin II receptor/AGTR1-mediated ERK activity. Is involved in type-1A angiotensin II receptor/AGTR1-mediated MAPK10 activity. Is involved in dopamine-stimulated AKT1 activity in the striatum by disrupting the association of AKT1 with its negative regulator PP2A. Involved in AGTR1-mediated chemotaxis. Appears to function as signaling scaffold involved in regulation of MIP-1-beta-stimulated CCR5-dependent chemotaxis. Involved in attenuation of NF-kappa-B-dependent transcription in response to GPCR or cytokine stimulation by interacting with and stabilizing CHUK. Suppresses UV-induced NF-kappa-B-dependent activation by interacting with CHUK. The function is promoted by stimulation of ADRB2 and dephosphorylation of ARRB2. Involved in p53/TP53-mediated apoptosis by regulating MDM2 and reducing the MDM2-mediated degradation of p53/TP53. May serve as nuclear messenger for GPCRs. Upon stimulation of OR1D2, may be involved in regulation of gene expression during the early processes of fertilization. Also involved in regulation of receptors other than GPCRs. Involved in endocytosis of TGFBR2 and TGFBR3 and down-regulates TGF-beta signaling such as NF-kappa-B activation. Involved in endocytosis of low-density lipoprotein receptor/LDLR. Involved in endocytosis of smoothened homolog/Smo, which also requires GRK2. Involved in endocytosis of SLC9A5. Involved in endocytosis of ENG and subsequent TGF-beta-mediated ERK activation and migration of epithelial cells. Involved in Toll-like receptor and IL-1 receptor signaling through the interaction with TRAF6 which prevents TRAF6 autoubiquitination and oligomerization required for activation of NF-kappa-B and JUN. Involved in insulin resistance by acting as insulin-induced signaling scaffold for SRC, AKT1 and INSR. Involved in regulation of inhibitory signaling of natural killer cells by recruiting PTPN6 and PTPN11 to KIR2DL1. Involved in IL8-mediated granule release in neutrophils. Involved in the internalization of the atypical chemokine receptor ACKR3. Acts as an adapter protein coupling FFAR4 receptor to specific downstream signaling pathways, as well as mediating receptor endocytosis (PubMed:22282525, PubMed:23809162). During the activation step of NLRP3 inflammasome, directly associates with NLRP3 leading to inhibition of proinflammatory cytokine release and inhibition of inflammation (PubMed:23809162).
Domains: Arrestin_C; (PF02752), Arrestin_N (PF00339)

Associated metabolites:
TGF-beta

Pathways:
Chemical carcinogenesis - receptor activation (map05207); Chemokine signaling pathway (map04062); Dopaminergic synapse (map04728); Endocytosis (map04144); GnRH secretion (map04929); Hedgehog signaling pathway (map04340); MAPK signaling pathway (map04010); Morphine addiction (map05032); Olfactory transduction (map04740); Parathyroid hormone synthesis, secretion and action (map04928); Relaxin signaling pathway (map04926)

Gene Ontology:
Biological process: receptor internalization; brain development; dopamine receptor signaling pathway; positive regulation of protein kinase B signaling cascade; positive regulation of gene expression; platelet activation; negative regulation of NF-kappaB transcription factor activity; transcription from RNA polymerase II promoter; positive regulation of calcium ion transport; positive regulation of receptor internalization; positive regulation of ERK1 and ERK2 cascade; adult walking behavior; protein transport; negative regulation of cysteine-type endopeptidase activity involved in apoptotic process; negative regulation of neuron apoptotic process; transforming growth factor beta receptor signaling pathway; G-protein coupled receptor signaling pathway; positive regulation of collagen biosynthetic process; negative regulation of release of cytochrome c from mitochondria; negative regulation of interleukin-6 production; negative regulation of protein ubiquitination; negative regulation of interleukin-1 beta production; negative regulation of tumor necrosis factor production; negative regulation of protein kinase B signaling cascade; negative regulation of protein phosphorylation; positive regulation of peptidyl-tyrosine phosphorylation; positive regulation of peptidyl-serine phosphorylation; regulation of excitatory postsynaptic membrane potential; G-protein coupled receptor internalization; proteasomal ubiquitin-dependent protein catabolic process; negative regulation of interleukin-12 production; negative regulation of GTPase activity; protein ubiquitination; cell chemotaxis; positive regulation of DNA biosynthetic process; negative regulation of smooth muscle cell apoptotic process; membrane organization; Wnt signaling pathway, planar cell polarity pathway; protein deubiquitination; detection of temperature stimulus involved in sensory perception of pain; desensitization of G protein-coupled receptor signaling pathway by arrestin; follicle-stimulating hormone signaling pathway; negative regulation of natural killer cell mediated cytotoxicity; negative regulation of toll-like receptor signaling pathway; positive regulation of cardiac muscle cell differentiation; positive regulation of epithelial cell apoptotic process; positive regulation of synaptic transmission, dopaminergic
Cellular component: cytosol; cytoplasm; plasma membrane; nucleus; postsynaptic membrane; endosome; nucleoplasm; basolateral plasma membrane; dendritic spine; cytoplasmic vesicle; postsynaptic density; coated pit; endocytic vesicle
Molecular function: identical protein binding; receptor binding; enzyme binding; protein kinase B binding; protein-containing complex binding; G protein-coupled receptor binding; ubiquitin protein ligase binding; protein domain specific binding; 14-3-3 protein binding; arrestin family protein binding; type 1 angiotensin receptor binding; alpha-1A adrenergic receptor binding; alpha-1B adrenergic receptor binding; angiotensin receptor binding; D1 dopamine receptor binding; follicle-stimulating hormone receptor binding; mitogen-activated protein kinase binding; platelet activating factor receptor binding; type 2A serotonin receptor binding

References:
PMID 14702039, PMID 15489334, PMID 16625196, PMID 16820410, PMID 15878855, PMID 18604210, PMID 16319069, PMID 15699339, PMID 16144840, PMID 10644702, PMID 20048153, PMID 15888437, PMID 19363159, PMID 23886940, PMID 28827538, PMID 15618519, PMID 1587386, PMID 9346876, PMID 10748214, PMID 10973280, PMID 11279203, PMID 11877451, PMID 12488444, PMID 12582207, PMID 12958365, PMID 14711824, PMID 15054093, PMID 15125834, PMID 15475570, PMID 15635042, PMID 15671180, PMID 16516836, PMID 16492667, PMID 16378096, PMID 16524428, PMID 17540773, PMID 18419762, PMID 19325136, PMID 19643177, PMID 19782076, PMID 19620252, PMID 21255264, PMID 22300987, PMID 22282525, PMID 23809162, PMID 23341447